Phosphatidylinositol-4,5-bisphosphate 3-kinase catalytic subunit beta isoform (gene PIK3CB, UniProt P42338, HMDBP01208, locus 3q22.3); also called PI3-kinase subunit beta, PI3K-beta, Phosphatidylinositol-4,5-bisphosphate 3-kinase 110 kDa catalytic subunit beta, PtdIns-3-kinase subunit beta, PtdIns-3-kinase subunit p110-beta

Organism: Homo sapiens
Type: enzyme
EC: 2.7.1.153, 2.7.11.1
General function: Involved in binding
Specific function: Phosphorylates PtdIns, PtdIns4P and PtdIns(4,5)P2 with a preference for PtdIns(4,5)P2
Domains: PI3_PI4_kinase (PF00454), PI3K_C2 (PF00792), PI3K_rbd (PF00794), PI3Ka (PF00613), PI3K_p85B (PF02192)

Associated metabolites
Phosphatidylinositol-3,4,5-trisphosphate; PI(16:0/16:0); PI(16:0/16:1(9Z)); PI(16:0/16:2(9Z,12Z)); PI(16:0/18:0); PI(16:0/18:1(11Z)); PI(16:0/18:1(9Z)); PI(16:0/18:2(9Z,12Z)); PI(16:0/20:0); PI(16:0/20:2(11Z,14Z)); PI(16:0/20:3(5Z,8Z,11Z)); PI(16:0/20:3(8Z,11Z,14Z)); PI(16:0/20:4(5Z,8Z,11Z,14Z)); PI(16:0/20:4(8Z,11Z,14Z,17Z)); PI(16:0/22:2(13Z,16Z)); PI(16:0/22:3(10Z,13Z,16Z)); PI(16:0/22:4(10Z,13Z,16Z,19Z)); PI(16:0/22:4(7Z,10Z,13Z,16Z)); PI(16:0/22:5(4Z,7Z,10Z,13Z,16Z)); PI(16:0/22:5(7Z,10Z,13Z,16Z,19Z)); PI(16:1(9Z)/16:0); PI(16:1(9Z)/16:1(9Z)); PI(16:1(9Z)/18:0); PI(16:1(9Z)/18:1(11Z)); PI(16:1(9Z)/18:1(9Z)); PI(16:2(9Z,12Z)/16:0); PI(16:2(9Z,12Z)/18:0); PI(16:2(9Z,12Z)/22:3(10Z,13Z,16Z)); PI(18:0/16:0); PI(18:0/16:1(9Z)); PI(18:0/16:2(9Z,12Z)); PI(18:0/18:0); PI(18:0/18:2(9Z,12Z)); PI(18:0/18:3(6Z,9Z,12Z)); PI(18:0/18:3(9Z,12Z,15Z)); PI(18:0/20:2(11Z,14Z)); PI(18:0/20:3(5Z,8Z,11Z)); PI(18:0/20:3(8Z,11Z,14Z)); PI(18:0/20:4(5Z,8Z,11Z,14Z)); PI(18:0/20:4(8Z,11Z,14Z,17Z)); PI(18:0/22:4(10Z,13Z,16Z,19Z)); PI(18:0/22:4(7Z,10Z,13Z,16Z)); PI(18:0/22:5(4Z,7Z,10Z,13Z,16Z)); PI(18:0/22:5(7Z,10Z,13Z,16Z,19Z)); PI(18:0/22:6(4Z,7Z,10Z,13Z,16Z,19Z)); PI(18:1(11Z)/16:0); PI(18:1(11Z)/16:1(9Z)); PI(18:1(11Z)/18:1(11Z)); PI(18:1(11Z)/18:1(9Z)); PI(18:1(11Z)/18:2(9Z,12Z)); PI(18:1(11Z)/18:3(6Z,9Z,12Z)); PI(18:1(11Z)/18:3(9Z,12Z,15Z)); PI(18:1(11Z)/20:1(11Z)); PI(18:1(11Z)/20:3(5Z,8Z,11Z)); PI(18:1(11Z)/20:3(8Z,11Z,14Z)); PI(18:1(11Z)/20:4(5Z,8Z,11Z,14Z)); PI(18:1(11Z)/20:4(8Z,11Z,14Z,17Z)); PI(18:1(9Z)/16:0); PI(18:1(9Z)/16:1(9Z)); PI(18:1(9Z)/18:1(11Z)); PI(18:1(9Z)/18:1(9Z)); PI(18:1(9Z)/18:2(9Z,12Z)); PI(18:1(9Z)/18:3(6Z,9Z,12Z)); PI(18:1(9Z)/18:3(9Z,12Z,15Z)); PI(18:1(9Z)/20:1(11Z)); PI(18:1(9Z)/20:3(5Z,8Z,11Z)); PI(18:1(9Z)/20:3(8Z,11Z,14Z)); PI(18:1(9Z)/20:4(5Z,8Z,11Z,14Z)); PI(18:1(9Z)/20:4(8Z,11Z,14Z,17Z)); PI(18:2(9Z,12Z)/16:0); PI(18:2(9Z,12Z)/18:0); PI(18:2(9Z,12Z)/18:1(11Z)); PI(18:2(9Z,12Z)/18:1(9Z)); PI(18:2(9Z,12Z)/18:2(9Z,12Z)); PI(18:2(9Z,12Z)/20:0); PI(18:2(9Z,12Z)/20:1(11Z)); PI(18:2(9Z,12Z)/20:2(11Z,14Z)); PI(18:2(9Z,12Z)/20:3(5Z,8Z,11Z)); PI(18:2(9Z,12Z)/20:3(8Z,11Z,14Z)); PI(18:2(9Z,12Z)/22:2(13Z,16Z)); PI(18:2(9Z,12Z)/22:3(10Z,13Z,16Z)); PI(18:3(6Z,9Z,12Z)/18:0); PI(18:3(6Z,9Z,12Z)/18:1(11Z)); PI(18:3(6Z,9Z,12Z)/18:1(9Z)); PI(18:3(6Z,9Z,12Z)/22:3(10Z,13Z,16Z)); PI(18:3(9Z,12Z,15Z)/18:0); PI(18:3(9Z,12Z,15Z)/18:1(11Z)); PI(18:3(9Z,12Z,15Z)/18:1(9Z)); PI(18:3(9Z,12Z,15Z)/22:3(10Z,13Z,16Z)); PI(20:0/16:0); PI(20:0/18:2(9Z,12Z)); PI(20:0/20:3(8Z,11Z,14Z)); PI(20:0/20:4(5Z,8Z,11Z,14Z)); PI(20:1(11Z)/18:1(11Z)); PI(20:1(11Z)/18:1(9Z)); PI(20:1(11Z)/18:2(9Z,12Z)); PI(20:1(11Z)/20:4(5Z,8Z,11Z,14Z)); PI(20:1(11Z)/20:4(8Z,11Z,14Z,17Z)); PI(20:2(11Z,14Z)/16:0); PI(20:2(11Z,14Z)/18:0); PI(20:2(11Z,14Z)/18:2(9Z,12Z)); PI(20:2(11Z,14Z)/20:2(11Z,14Z)); PI(20:3(5Z,8Z,11Z)/16:0); PI(20:3(5Z,8Z,11Z)/18:0); PI(20:3(5Z,8Z,11Z)/18:1(11Z)); PI(20:3(5Z,8Z,11Z)/18:1(9Z)); PI(20:3(5Z,8Z,11Z)/18:2(9Z,12Z)); PI(20:3(5Z,8Z,11Z)/20:3(5Z,8Z,11Z)); PI(20:3(5Z,8Z,11Z)/20:3(8Z,11Z,14Z)); PI(20:3(8Z,11Z,14Z)/16:0); PI(20:3(8Z,11Z,14Z)/18:0); PI(20:3(8Z,11Z,14Z)/18:1(11Z)); PI(20:3(8Z,11Z,14Z)/18:1(9Z)); PI(20:3(8Z,11Z,14Z)/18:2(9Z,12Z)); PI(20:3(8Z,11Z,14Z)/20:3(5Z,8Z,11Z)); PI(20:3(8Z,11Z,14Z)/20:3(8Z,11Z,14Z)); PI(20:4(5Z,8Z,11Z,14Z)/16:0); PI(20:4(5Z,8Z,11Z,14Z)/18:0); PI(20:4(5Z,8Z,11Z,14Z)/18:1(11Z)); PI(20:4(5Z,8Z,11Z,14Z)/18:1(9Z)); PI(20:4(5Z,8Z,11Z,14Z)/20:0); PI(20:4(5Z,8Z,11Z,14Z)/20:1(11Z)); PI(20:4(8Z,11Z,14Z,17Z)/16:0); PI(20:4(8Z,11Z,14Z,17Z)/18:0); PI(20:4(8Z,11Z,14Z,17Z)/18:1(11Z)); PI(20:4(8Z,11Z,14Z,17Z)/18:1(9Z)); PI(20:4(8Z,11Z,14Z,17Z)/20:0); PI(20:4(8Z,11Z,14Z,17Z)/20:1(11Z)); PI(22:2(13Z,16Z)/16:0); PI(22:2(13Z,16Z)/18:2(9Z,12Z)); PI(22:3(10Z,13Z,16Z)/16:0); PI(22:3(10Z,13Z,16Z)/16:2(9Z,12Z)); PI(22:3(10Z,13Z,16Z)/18:2(9Z,12Z)); PI(22:3(10Z,13Z,16Z)/18:3(6Z,9Z,12Z)); PI(22:3(10Z,13Z,16Z)/18:3(9Z,12Z,15Z)); PI(22:4(10Z,13Z,16Z,19Z)/16:0); PI(22:4(10Z,13Z,16Z,19Z)/18:0); PI(22:4(7Z,10Z,13Z,16Z)/16:0); PI(22:4(7Z,10Z,13Z,16Z)/18:0); PI(22:5(4Z,7Z,10Z,13Z,16Z)/16:0); PI(22:5(4Z,7Z,10Z,13Z,16Z)/18:0); PI(22:5(7Z,10Z,13Z,16Z,19Z)/16:0); PI(22:5(7Z,10Z,13Z,16Z,19Z)/18:0); PI(22:6(4Z,7Z,10Z,13Z,16Z,19Z)/18:0); PIP(16:0/22:4(10Z,13Z,16Z,19Z)); PIP(16:0/18:0); PIP(16:0/18:1(11Z)); PIP[3'](16:0/18:1(9Z)); PIP(16:0/18:2(9Z,12Z)); PIP(16:0/20:1(11Z)); PIP(16:0/20:2(11Z,14Z)); PIP(16:0/20:3(5Z,8Z,11Z)); PIP(16:0/20:3(8Z,11Z,14Z)); PIP(16:0/20:4(5Z,8Z,11Z,14Z)); PIP(16:0/20:4(8Z,11Z,14Z,17Z)); PIP(16:0/22:2(13Z,16Z)); PIP(16:0/22:4(7Z,10Z,13Z,16Z)); PIP(16:0/22:5(4Z,7Z,10Z,13Z,16Z)); PIP(16:0/22:5(7Z,10Z,13Z,16Z,19Z)); PIP(16:1(9Z)/16:1(9Z)); PIP(16:1(9Z)/18:0); PIP(16:1(9Z)/18:1(11Z)); PIP(16:1(9Z)/18:1(9Z)); PIP(16:2(9Z,12Z)/16:0); PIP(16:2(9Z,12Z)/18:0); PIP(16:2(9Z,12Z)/22:3(10Z,13Z,16Z)); PIP(18:0/16:0); PIP(18:0/16:1(9Z)); PIP(18:0/16:2(9Z,12Z)); PIP(18:0/18:1(11Z)); PIP(18:0/18:1(9Z)); PIP(18:0/18:2(9Z,12Z)); PIP(18:0/18:3(6Z,9Z,12Z)); PIP(18:0/18:3(9Z,12Z,15Z)); PIP(18:0/20:3(5Z,8Z,11Z)); PIP(18:0/20:3(8Z,11Z,14Z)); PIP(18:0/20:4(5Z,8Z,11Z,14Z)); PIP(18:0/20:4(8Z,11Z,14Z,17Z)); PIP(18:1(11Z)/16:0); PIP(18:1(11Z)/16:1(9Z)); PIP(18:1(11Z)/18:0); PIP(18:1(11Z)/18:1(11Z)); PIP(18:1(11Z)/18:1(9Z)); PIP(18:1(11Z)/18:2(9Z,12Z)); PIP(18:1(11Z)/18:3(6Z,9Z,12Z)); PIP(18:1(11Z)/20:3(5Z,8Z,11Z)); PIP(18:1(11Z)/20:3(8Z,11Z,14Z)); PIP(18:1(11Z)/20:4(5Z,8Z,11Z,14Z)); PIP(18:1(11Z)/20:4(8Z,11Z,14Z,17Z)); PIP(18:1(15Z)/20:1(11Z)); PIP(18:1(9Z)/16:0); PIP(18:1(9Z)/16:1(9Z)); PIP(18:1(9Z)/18:0); PIP(18:1(9Z)/18:1(11Z)); PIP(18:1(9Z)/18:1(9Z)); PIP(18:1(9Z)/18:2(9Z,12Z)); PIP(18:1(9Z)/20:1(11Z)); PIP(18:1(9Z)/20:3(5Z,8Z,11Z)); PIP(18:1(9Z)/20:3(8Z,11Z,14Z)); PIP(18:1(9Z)/20:4(5Z,8Z,11Z,14Z)); PIP(18:1(9Z)/20:4(8Z,11Z,14Z,17Z)); PIP(18:1(9Z)/18:3(6Z,9Z,12Z)); PIP(18:2(9Z,12Z)/16:0); PIP(18:2(9Z,12Z)/18:0); PIP(18:2(9Z,12Z)/18:1(11Z)); PIP(18:2(9Z,12Z)/18:1(9Z)); PIP(18:2(9Z,12Z)/18:2(9Z,12Z)); PIP(18:2(9Z,12Z)/20:0); PIP(18:2(9Z,12Z)/20:1(11Z)); PIP(18:2(9Z,12Z)/20:2(11Z,14Z)); PIP(18:2(9Z,12Z)/20:3(5Z,8Z,11Z)); PIP(18:2(9Z,12Z)/20:3(8Z,11Z,14Z)); PIP(18:3(6Z,9Z,12Z)/18:0); PIP(18:3(6Z,9Z,12Z)/18:1(11Z)); PIP(18:3(6Z,9Z,12Z)/18:1(9Z)); PIP(18:3(9Z,12Z,15Z)/18:0); PIP(20:0/18:2(9Z,12Z)); PIP(20:1(11Z)/16:0); PIP(20:1(11Z)/18:1(11Z)); PIP(20:1(11Z)/18:1(9Z)); PIP(20:1(11Z)/18:2(9Z,12Z)); PIP(20:2(11Z,14Z)/18:0); PIP(20:2(11Z,14Z)/16:0); PIP(20:2(11Z,14Z)/18:2(9Z,12Z)); PIP(20:3(5Z,8Z,11Z)/16:0); PIP(20:3(5Z,8Z,11Z)/18:0); PIP(20:3(5Z,8Z,11Z)/18:1(11Z)); PIP(20:3(5Z,8Z,11Z)/18:1(9Z)); PIP(20:3(5Z,8Z,11Z)/18:2(9Z,12Z)); PIP(20:3(8Z,11Z,14Z)/16:0); PIP(20:3(8Z,11Z,14Z)/18:0); PIP(20:3(8Z,11Z,14Z)/18:1(11Z)); PIP(20:3(8Z,11Z,14Z)/18:1(9Z)); PIP(20:3(8Z,11Z,14Z)/18:2(9Z,12Z)); PIP(20:4(5Z,8Z,11Z,14Z)/16:0); PIP(20:4(5Z,8Z,11Z,14Z)/18:0); PIP(20:4(5Z,8Z,11Z,14Z)/18:1(11Z)); PIP(20:4(5Z,8Z,11Z,14Z)/18:1(9Z)); PIP(20:4(8Z,11Z,14Z,17Z)/16:0); PIP(20:4(8Z,11Z,14Z,17Z)/18:0); PIP(20:4(8Z,11Z,14Z,17Z)/18:1(11Z)); PIP(20:4(8Z,11Z,14Z,17Z)/18:1(9Z)); PIP(22:2(13Z,16Z)/16:0); PIP(22:3(10Z,13Z,16Z)/16:2(9Z,12Z)); PIP(22:4(10Z,13Z,16Z,19Z)/16:0); PIP(22:4(7Z,10Z,13Z,16Z)/16:0); PIP(22:5(4Z,7Z,10Z,13Z,16Z)/16:0); PIP(22:5(7Z,10Z,13Z,16Z,19Z)/16:0); PIP2(16:0/16:0); PIP2(16:0/16:1(9Z)); PIP2(16:0/16:2(9Z,12Z)); PIP2(16:0/18:0); PIP2(16:0/18:1(11Z)); PIP2(16:0/18:1(9Z)); PIP2(16:0/18:2(9Z,12Z)); PIP2(16:0/20:1(11Z)); PIP2(16:0/20:2(11Z,14Z)); PIP2(16:0/20:3(5Z,8Z,11Z)); PIP2(16:0/20:3(8Z,11Z,14Z)); PIP2(16:0/20:4(5Z,8Z,11Z,14Z)); PIP2(16:0/20:4(8Z,11Z,14Z,17Z)); PIP2(16:0/22:2(13Z,16Z)); PIP2(16:0/22:3(10Z,13Z,16Z)); PIP2(16:0/22:4(10Z,13Z,16Z,19Z)); PIP2(16:0/22:4(7Z,10Z,13Z,16Z)); PIP2(16:0/22:5(4Z,7Z,10Z,13Z,16Z)); PIP2(16:0/22:5(7Z,10Z,13Z,16Z,19Z)); PIP2(16:1(9Z)/16:0); PIP2(16:1(9Z)/16:1(9Z)); PIP2(16:1(9Z)/18:0); PIP2(16:1(9Z)/18:1(11Z)); PIP2(16:1(9Z)/18:1(9Z)); PIP2(16:2(9Z,12Z)/16:0); PIP2(16:2(9Z,12Z)/18:0); PIP2(16:2(9Z,12Z)/22:3(10Z,13Z,16Z)); PIP2(18:0/16:0); PIP2(18:0/16:1(9Z)); PIP2(18:0/16:2(9Z,12Z)); PIP2(18:0/18:1(11Z)); PIP2(18:0/18:1(9Z)); PIP2(18:0/18:2(9Z,12Z)); PIP2(18:0/18:3(6Z,9Z,12Z)); PIP2(18:0/18:3(9Z,12Z,15Z)); PIP2(18:0/20:2(11Z,14Z)); PIP2(18:0/20:3(5Z,8Z,11Z)); PIP2(18:0/20:3(8Z,11Z,14Z)); PIP2(18:0/20:4(5Z,8Z,11Z,14Z)); PIP2(18:0/20:4(8Z,11Z,14Z,17Z)); PIP2(18:1(11Z)/16:0); PIP2(18:1(11Z)/16:1(9Z)); PIP2(18:1(11Z)/18:0); PIP2(18:1(11Z)/18:1(11Z)); PIP2(18:1(11Z)/18:1(9Z)); PIP2(18:1(11Z)/18:2(9Z,12Z)); PIP2(18:1(11Z)/18:3(6Z,9Z,12Z)); PIP2(18:1(11Z)/18:3(9Z,12Z,15Z)); PIP2(18:1(11Z)/20:1(11Z)); PIP2(18:1(11Z)/20:3(5Z,8Z,11Z)); PIP2(18:1(11Z)/20:3(8Z,11Z,14Z)); PIP2(18:1(11Z)/20:4(5Z,8Z,11Z,14Z)); PIP2(18:1(11Z)/20:4(8Z,11Z,14Z,17Z)); PIP2(18:1(9Z)/16:0); PIP2(18:1(9Z)/16:1(9Z)); PIP2(18:1(9Z)/18:0); PIP2(18:1(9Z)/18:1(11Z)); PIP2(18:1(9Z)/18:1(9Z)); PIP2(18:1(9Z)/18:2(9Z,12Z)); PIP2(18:1(9Z)/18:3(6Z,9Z,12Z)); PIP2(18:1(9Z)/18:3(9Z,12Z,15Z)); PIP2(18:1(9Z)/20:1(11Z)); PIP2(18:1(9Z)/20:3(5Z,8Z,11Z)); PIP2(18:1(9Z)/20:3(8Z,11Z,14Z)); PIP2(18:1(9Z)/20:4(5Z,8Z,11Z,14Z)); PIP2(18:1(9Z)/20:4(8Z,11Z,14Z,17Z)); PIP2(18:2(9Z,12Z)/16:0); PIP2(18:2(9Z,12Z)/18:0); PIP2(18:2(9Z,12Z)/18:1(11Z)); PIP2(18:2(9Z,12Z)/18:1(9Z)); PIP2(18:2(9Z,12Z)/18:2(9Z,12Z)); PIP2(18:2(9Z,12Z)/20:0); PIP2(18:2(9Z,12Z)/20:1(11Z)); PIP2(18:2(9Z,12Z)/20:2(11Z,14Z)); PIP2(18:2(9Z,12Z)/20:3(5Z,8Z,11Z)); PIP2(18:2(9Z,12Z)/20:3(8Z,11Z,14Z)); PIP2(18:3(6Z,9Z,12Z)/18:0); PIP2(18:3(6Z,9Z,12Z)/18:1(11Z)); PIP2(18:3(6Z,9Z,12Z)/18:1(9Z)); PIP2(18:3(9Z,12Z,15Z)/18:0); PIP2(18:3(9Z,12Z,15Z)/18:1(11Z)); PIP2(18:3(9Z,12Z,15Z)/18:1(9Z)); PIP2(20:0/18:2(9Z,12Z)); PIP2(20:1(11Z)/16:0); PIP2(20:1(11Z)/18:1(11Z)); PIP2(20:1(11Z)/18:1(9Z)); PIP2(20:1(11Z)/18:2(9Z,12Z)); PIP2(20:2(11Z,14Z)/16:0); PIP2(20:2(11Z,14Z)/18:0); PIP2(20:2(11Z,14Z)/18:2(9Z,12Z)); PIP2(20:3(5Z,8Z,11Z)/16:0); PIP2(20:3(5Z,8Z,11Z)/18:0); PIP2(20:3(5Z,8Z,11Z)/18:1(11Z)); PIP2(20:3(5Z,8Z,11Z)/18:1(9Z)); PIP2(20:3(5Z,8Z,11Z)/18:2(9Z,12Z)); PIP2(20:3(8Z,11Z,14Z)/16:0); PIP2(20:3(8Z,11Z,14Z)/18:0); PIP2(20:3(8Z,11Z,14Z)/18:1(11Z)); PIP2(20:3(8Z,11Z,14Z)/18:1(9Z)); PIP2(20:3(8Z,11Z,14Z)/18:2(9Z,12Z)); PIP2(20:4(5Z,8Z,11Z,14Z)/16:0); PIP2(20:4(5Z,8Z,11Z,14Z)/18:0); PIP2(20:4(5Z,8Z,11Z,14Z)/18:1(11Z)); PIP2(20:4(5Z,8Z,11Z,14Z)/18:1(9Z)); PIP2(20:4(8Z,11Z,14Z,17Z)/16:0); PIP2(20:4(8Z,11Z,14Z,17Z)/18:0); PIP2(20:4(8Z,11Z,14Z,17Z)/18:1(11Z)); PIP2(20:4(8Z,11Z,14Z,17Z)/18:1(9Z)); PIP2(22:2(13Z,16Z)/16:0); PIP2(22:3(10Z,13Z,16Z)/16:0); PIP2(22:3(10Z,13Z,16Z)/16:2(9Z,12Z)); PIP2(22:4(10Z,13Z,16Z,19Z)/16:0); PIP2(22:4(7Z,10Z,13Z,16Z)/16:0); PIP2(22:5(4Z,7Z,10Z,13Z,16Z)/16:0); PIP2(22:5(7Z,10Z,13Z,16Z,19Z)/16:0); PIP3(16:0/16:0); PIP3(16:0/16:1(9Z)); PIP3(16:0/18:1(11Z)); PIP3(16:0/18:1(9Z)); PIP3(18:0/16:1(9Z)); PIP3(18:0/18:1(11Z)); PIP3(18:0/18:1(9Z)); PIP3(18:1(11Z)/18:1(11Z)); PIP3(18:1(11Z)/18:1(9Z)); PIP3(18:1(11Z)/20:3(5Z,8Z,11Z)); PIP3(18:1(11Z)/20:3(8Z,11Z,14Z)); PIP3(18:1(9Z)/18:1(11Z)); PIP3(18:1(9Z)/18:1(9Z)); PIP3(18:1(9Z)/20:3(5Z,8Z,11Z)); PIP3(18:1(9Z)/20:3(8Z,11Z,14Z)); PIP3(18:2(9Z,12Z)/20:1(11Z)); Adenosine triphosphate; ADP; Phosphatidylinositol 3,4,5-trisphosphate

Gene Ontology
Component: protein complex; macromolecular complex; phosphoinositide 3-kinase complex
Function: catalytic activity; inositol or phosphatidylinositol kinase activity; phosphatidylinositol-4,5-bisphosphate 3-kinase activity; lipid kinase activity; phosphoinositide 3-kinase activity; 1-phosphatidylinositol-3-kinase activity; binding; phosphotransferase activity, alcohol group as acceptor; kinase activity; transferase activity, transferring phosphorus-containing groups; transferase activity
Process: metabolic process; second-messenger-mediated signaling; phosphoinositide phosphorylation; phosphoinositide metabolic process; regulation of cellular process; phospholipid metabolic process; organophosphate metabolic process; signal transduction; glycerophospholipid metabolic process; regulation of biological process; biological regulation; intracellular signal transduction; phosphoinositide-mediated signaling

References
PMID 15489334, PMID 8246984, PMID 11016459